SAMD11: pathway-derived functional interactions
Reactome functional interaction network. Organism: Homo sapiens.

SAMD11 is acted on by [expression control] SUZ12.